Sycp3: innate immunity interactions
Curated in InnateDB. Organism: Mus musculus.

Prdm9 interacts with Sycp3 (physical association). anti bait coimmunoprecipitation, spermatocyte, testis, PMID 27932493
Sycp1 interacts with Sycp3 (physical association). anti bait coimmunoprecipitation, spermatocyte, testis, PMID 27932493
Sycp3 interacts with Ewsr1 (physical association). anti bait coimmunoprecipitation, spermatocyte, testis, PMID 27932493
Sycp3 interacts with Rec8 (physical association). anti bait coimmunoprecipitation, spermatocyte, testis, PMID 27932493